ModelSEED biochemistry: compounds

adenine-9-beta-D-arabinofuranoside 5'-monophosphate (cpd25989): formula C10H12N5O7P, charge -2, mass 347.0; SMILES Nc1ncnc2c1ncn2[C@@H]1O[C@H](COP(=O)([O-])[O-])[C@@H](O)[C@@H]1O; InChIKey UDMBCSSLTHHNCD-UHTZMRCNSA-L; synonyms araAMP; vidarabine phosphate; MetaCyc CPD0-1139
3,3-dimethyl-2-oxobutyric acid 5-(6-aminopurin-9-yl)-3,4-dihydroxytetrahydrofuran-2-ylmethyl ester (cpd25990): formula C16H21N5O6, charge 0, mass 379.0; SMILES CC(C)(C)C(=O)C(=O)OCC1OC(n2cnc3c(N)ncnc32)C(O)C1O; InChIKey MMJBQQMRDOIWLO-UHFFFAOYSA-N; MetaCyc CPD0-1141
8-azaguanine (cpd25991): formula C4H3N6O, charge -1, mass 152.0; SMILES Nc1nc2nn[n-]c2c(=O)[nH]1; InChIKey LPXQRXLUHJKZIE-UHFFFAOYSA-M; synonyms azaguanine; MetaCyc CPD0-1143
4-oxo-N-acetylneuraminate (cpd25992): formula C11H16NO9, charge -1, mass 307.0; SMILES CC(=O)N[C@@H]1C(=O)CC(O)(C(=O)[O-])O[C@H]1[C@H](O)[C@H](O)CO; InChIKey PJXPCJRMEMWUFY-MJXNYTJMSA-M; synonyms 5-acetamido-3,5-dideoxy-beta-D-manno-non-2,4-diulosonic acid; MetaCyc CPD0-1144
ethyl red (cpd25993): formula C17H18N3O2, charge -1, mass 297.0; SMILES CCN(CC)c1ccc(/N=N/c2ccccc2C(=O)[O-])cc1; InChIKey HBRCDTRQDHMTDA-VHEBQXMUSA-M; MetaCyc CPD0-1149
N-pentylpantothenamide (cpd25995): formula C14H28N2O4, charge 0, mass 288.0; SMILES CCCCCNC(=O)CCNC(=O)[C@H](O)C(C)(C)CO; InChIKey HWNKKPMQPCHGBA-LBPRGKRZSA-N; synonyms N5-Pan; MetaCyc CPD0-1152
N-heptylpantothenamide (cpd25996): formula C16H32N2O4, charge 0, mass 316.0; SMILES CCCCCCCNC(=O)CCNC(=O)[C@H](O)C(C)(C)CO; InChIKey HHAVGBXLGVYXFF-AWEZNQCLSA-N; synonyms N7-Pan; MetaCyc CPD0-1153
3,5-cis-dodecadienoyl-CoA (cpd26001): formula C33H50N7O17P3S, charge -4, mass 945.0; SMILES CCCCCC/C=C\C=C/CC(=O)SCCNC(=O)CCNC(=O)[C@H](O)C(C)(C)COP(=O)([O-])OP(=O)([O-])OC[C@H]1O[C@@H](n2cnc3c(N)ncnc32)[C@H](O)[C@@H]1OP(=O)([O-])[O-]; InChIKey ARQUZFJQPYWSSL-NKZMEAHYSA-J; MetaCyc CPD0-1160
peptidoglycan tripeptide-tetrapeptide crosslink (cpd26005): MetaCyc CPD0-1172
CPD0-1174 (cpd26006): formula C39H63N8O23PR, charge -3; SMILES *C([NH3+])CCC[C@H](NC(=O)CC[C@@H](NC(=O)[C@H](C)NC(=O)[C@@H](C)O[C@@H]1[C@@H](NC(C)=O)[C@@H](OP(=O)([O-])[O-])O[C@H](CO)[C@H]1O[C@@H]1O[C@H](CO)[C@@H](O)[C@H](O)[C@H]1NC(C)=O)C(=O)[O-])C(=O)N[C@H](C)C(=O)N[C@H](C)C(=O)[O-]; synonyms a GlcNAc-MurNAc-pentapeptide; MetaCyc CPD0-1174; reaction: CPD0-1174 <=> CPD0-1175 + CPD0-1176 (rxn26132)
CPD0-1175 (cpd26007): formula C8H14NO5R, charge 0; SMILES *[C@@H]1O[C@H](CO)[C@@H](O)[C@H](O)[C@H]1NC(C)=O; MetaCyc CPD0-1175; reaction: CPD0-1174 <=> CPD0-1175 + CPD0-1176 (rxn26132)
peptidoglycan D-alanyl-DAP crosslink (cpd26009): formula C36H56N10O17R2, charge -2; SMILES *[NH2+][C@@H](C)C(=O)N[C@H](CCC(=O)[O-])C(=O)N[C@@H](CCCC(NC(=O)[C@@H](C)NC(=O)[C@H](CCCC([NH3+])C(=O)[O-])NC(=O)[C@@H](CCC(=O)[O-])NC(=O)[C@H](C)[NH2+]*)C(=O)[O-])C(=O)N[C@H](C)C(=O)[O-]; synonyms CPD0-1181; MetaCyc CPD0-1181; reaction: H2O + peptidoglycan D-alanyl-DAP crosslink <=> peptidoglycan tetrapeptide, glycan chain 1 + peptidoglycan tetrapeptide, glycan chain 2 (rxn26052)
peptidoglycan tripeptide, glycan chain 1 (cpd26012): formula C15H24N4O8R, charge -1; SMILES *[NH2+][C@@H](C)C(=O)N[C@H](CCC(=O)[O-])C(=O)N[C@@H](CCCC([NH3+])C(=O)[O-])C(=O)[O-]; synonyms CPD0-1184; MetaCyc CPD0-1184; reaction: H2O + peptidoglycan DAP-DAP crosslink <=> peptidoglycan tetrapeptide, glycan chain 2 + peptidoglycan tripeptide, glycan chain 1 (rxn26336)
5'-D-arabinosyladenine triphosphate (cpd26016): formula C10H12N5O13P3, charge -4; SMILES Nc1ncnc2c1ncn2[C@H]1O[C@H](COP(=O)([O-])OP(=O)([O-])OP(=O)([O-])[O-])[C@@H](O)[C@@H]1O; InChIKey ZKHQWZAMYRWXGA-KMPDEGCQSA-J; MetaCyc CPD0-1194
L-mannonate (cpd26017): formula C6H11O7, charge -1, mass 224.0; SMILES O=C([O-])[C@H](O)[C@H](O)[C@@H](O)[C@@H](O)CO; InChIKey RGHNJXZEOKUKBD-QMKXCQHVSA-M; MetaCyc CPD0-1197
2-keto-3-deoxy-L-mannonate (cpd26018): formula C6H9O6, charge -1, mass 180.0; SMILES O=C([O-])C(=O)C[C@@H](O)[C@@H](O)CO; InChIKey WPAMZTWLKIDIOP-WUJLRWPWSA-M; synonyms 2-dehydro-3-deoxy-L-mannonate; MetaCyc CPD0-1200
alpha-xylosyl fluoride (cpd26020): formula C5H9FO4, charge 0, mass 152.0; SMILES OC1COC(F)C(O)C1O; InChIKey WHVNYMMWPUHYES-UHFFFAOYSA-N; MetaCyc CPD0-1203
base with lesion (cpd26021): MetaCyc CPD0-1208; reaction: H2O + DNA containing a base with lesion <=> base with lesion + DNA-containing-abasic-Sites (rxn25993)
N-hydroxy-N-isopropyloxamate (cpd26022): formula C5H8NO4, charge -1, mass 147.0; SMILES CC(C)N(O)C(=O)C(=O)[O-]; InChIKey QVIOSGUKMDGWNN-UHFFFAOYSA-M; MetaCyc CPD0-1218
2-methylphosphinoyl-2-hydroxyacetate (cpd26023): formula C5H10O4P, charge -1, mass 166.0; SMILES CC(O)(C(=O)[O-])P(C)(C)=O; InChIKey DHSVEJKJFFGGGI-UHFFFAOYSA-M; synonyms 2-methylphosphinoyl-2-hydroxyacetic acid; Hoe 704; MetaCyc CPD0-1220
4-deoxypyridoxine 5'-phosphate (cpd26024): formula C8H10NO5P, charge -2, mass 233.0; SMILES Cc1ncc(COP(=O)([O-])[O-])c(C)c1O; InChIKey RBCOYOYDYNXAFA-UHFFFAOYSA-L; MetaCyc CPD0-1221
3-acetyl pyridine adenine dinucleotide (cpd26025): formula C22H27N6O14P2, charge -1, mass 662.0; SMILES CC(=O)c1ccc[n+]([C@@H]2O[C@H](COP(=O)([O-])OP(=O)([O-])OC[C@H]3O[C@@H](n4cnc5c(N)ncnc54)[C@H](O)[C@@H]3O)[C@@H](O)[C@H]2O)c1; InChIKey KPVQNXLUPNWQHM-RBEMOOQDSA-M; synonyms 3-acetylpyridine-NAD; AcPyAD+; MetaCyc CPD0-1222
pyridine 3-aldehyde adenine dinucleotide (cpd26026): formula C22H25N6O15P2, charge -1, mass 676.0; SMILES Nc1ncnc2c1ncn2[C@@H]1O[C@H](COP(=O)([O-])OP(=O)([O-])OC[C@H]2O[C@@H]([n+]3cccc(C(=O)C=O)c3)[C@H](O)[C@@H]2O)[C@@H](O)[C@H]1O; InChIKey JZLSMILGWQIPMM-RBEMOOQDSA-M; MetaCyc CPD0-1223
2-amino-4-keto-5-chloropentanoic acid (cpd26027): formula C5H8ClNO3, charge 0, mass 165.0; SMILES [NH3+][C@@H](CC(=O)CCl)C(=O)[O-]; InChIKey RAAUBRQLKXXMQK-BYPYZUCNSA-N; synonyms 2-amino-4-oxo-5-chloropentanoic acid; 2-amino-5-chloro-4-oxopentanoic acid; L-2-amino-4-oxo-5-chloropentanoate; MetaCyc CPD0-1224
aluminium fluoride (cpd26028): formula AlF3, charge 0, mass 87.0; SMILES [F][Al]([F])[F]; InChIKey KLZUFWVZNOTSEM-UHFFFAOYSA-K; synonyms trifluoridoaluminium; trifluoroalumane; MetaCyc CPD0-1229
Beryllium difluoride (cpd26029): formula BeF2, charge 0, mass 47.009; SMILES [F-]~[Be+2]~[F-]; synonyms beryllium fluoride; MetaCyc CPD0-1230
2-mercaptoglutarate (cpd26030): formula C5H6O4S, charge -2, mass 164.0; SMILES O=C([O-])CCC(S)C(=O)[O-]; InChIKey HWPIVZNZHAFMNA-UHFFFAOYSA-L; MetaCyc CPD0-1231
N,N-dimethylacetamide (cpd26031): formula C4H9NO, charge 0, mass 87.0; SMILES CC(=O)N(C)C; InChIKey FXHOOIRPVKKKFG-UHFFFAOYSA-N; KEGG C20339; MetaCyc CPD0-1232
L-5(1-Amino-2-methylbutyl)tetrazole (cpd26033): formula C6H13N5, charge 0, mass 154.0; SMILES CC[C@H](C)[C@H]([NH3+])c1nn[n-]n1; InChIKey WJHSGYXZILXRLX-WHFBIAKZSA-O; synonyms isoleucine tetrazole; MetaCyc CPD0-1234
N-iodoacetylglucosamine 6-phosphate (cpd26034): formula C8H14INO6, charge 0, mass 347.0; SMILES O=C(CI)N[C@H]1C(O)O[C@H](CO)[C@@H](O)[C@@H]1O; InChIKey FAQNRQQRXPAZHI-ZQLGFOCFSA-N; MetaCyc CPD0-1235
N3-(4-methoxyfumaroyl)-L-2,3-diaminopropanoate (cpd26035): formula C8H12N2O5, charge 0, mass 216.0; SMILES COC(=O)/C=C/C(=O)NC[C@H]([NH3+])C(=O)[O-]; InChIKey IXTGTEFAVXEHRV-HRJJCQLASA-N; synonyms FMDP; N3-(4-methoxyfumaroyl)-L-2,3-diaminopropanoic acid; N3-methoxyfumaroyl-2,3-diaminopropanoate; Nbeta-methoxyfumaroyl-2,3-diaminopropanoate; Nbeta-methoxyfumaroyl-DAP; MetaCyc CPD0-1236
1,2-propanediamine, 3-fluoro-, (+-)- (cpd26037): formula C4H13FN2, charge 2, mass 106.0; SMILES [NH3+]CC(C[NH3+])CF; InChIKey MLGYPSMVMFEFLH-UHFFFAOYSA-P; synonyms alpha-monofluoromethylputrescine; monofluoromethylputrescine; MetaCyc CPD0-1239
2-fluoromethylornithine (cpd26038): formula C6H14FN2O2, charge 1, mass 164.0; SMILES [NH3+]CCCC([NH3+])(CF)C(=O)[O-]; InChIKey PYSFCFGTQFSVRE-UHFFFAOYSA-O; synonyms alpha-Fluoromethylornithine; monofluoromethylornithine; ornithine, 2-(fluoromethyl)-; MetaCyc CPD0-1240
D,L- gamma-hydroxyphosphinothricin (cpd26040): formula C5H11NO5P, charge -1, mass 197.0; SMILES CP(=O)([O-])C(O)CC([NH3+])C(=O)[O-]; InChIKey ZFYMZQBTTYLNFW-UHFFFAOYSA-M; synonyms GHPPT; MetaCyc CPD0-1245
CHPPT (cpd26041): formula C8H15NO4P, charge -1, mass 221.0; SMILES CP(=O)([O-])C1CCCC([NH3+])(C(=O)[O-])C1; InChIKey ZAIBDODFHKWMIG-UHFFFAOYSA-M; synonyms D,L-cyclohexanephosphinothricin; MetaCyc CPD0-1246
AMPPT (cpd26042): formula C6H13NO4P, charge -1, mass 195.0; SMILES CC([NH3+])(CCP(C)(=O)[O-])C(=O)[O-]; InChIKey BGDOUYCSLAVFRE-UHFFFAOYSA-M; synonyms D,L-alpha-methylphosphinothricin; MetaCyc CPD0-1248
D,L-gamma-methylphosphinothricin (cpd26043): formula C6H13NO4P, charge -1, mass 195.0; SMILES CC(CC([NH3+])C(=O)[O-])P(C)(=O)[O-]; InChIKey LLSWVOXJHFIPIU-UHFFFAOYSA-M; synonyms GMPPT; gamma-methylphosphinothricin; MetaCyc CPD0-1249
4-chloro-7-nitrobenzo-2-oxa-1,3-diazole (cpd26044): formula C6H2ClN3O3, charge 0, mass 199.0; SMILES O=[N+]([O-])c1ccc(Cl)c2nonc12; InChIKey IGHBXJSNZCFXNK-UHFFFAOYSA-N; synonyms 1-chloro-4-nitrobenzoxadiazole; 4-chloro-7-nitro-2,1,3-benzoxadiazole; 4-chloro-7-nitrobenzofurazan; 7-chloro-4-nitrobenzo-2-oxa-1,3-diazole; 7-chloro-4-nitrobenzofurazan; NBD chloride; chloronitrobenzoxadiazole; MetaCyc CPD0-1250
7,8-dihydrohomopteroic acid (cpd26045): formula C15H15N6O3, charge -1, mass 328.0; SMILES Nc1nc2c(c(=O)[nH]1)N=C(CCNc1ccc(C(=O)[O-])cc1)CN2; InChIKey KCMJLKPNBXLNNJ-UHFFFAOYSA-M; synonyms dihydrohomopteroate; dihydrohomopteroic acid; MetaCyc CPD0-1251
dihydro-10-thiopteroate (cpd26046): formula C14H12N5O3S, charge -1, mass 331.0; SMILES Nc1nc2c(c(=O)[nH]1)NC(CSc1ccc(C(=O)[O-])cc1)C=N2; InChIKey SWCSONVBZSXHOL-UHFFFAOYSA-M; synonyms dihydro-10-thiopteroic acid; MetaCyc CPD0-1252
dihydroisopteroate (cpd26047): formula C14H13N6O3, charge -1, mass 314.0; SMILES Nc1nc2c(c(=O)[nH]1)NC(=NCc1ccc(C(=O)[O-])cc1)CN2; InChIKey HYJDIDXPICCBQN-UHFFFAOYSA-M; synonyms dihydroisopteroic acid; MetaCyc CPD0-1253
10-methyl-5,6,7,8-tetrahydropteroylglutamate (cpd26048): formula C20H23N7O6, charge -2, mass 459.0; SMILES CN(CC1CNc2nc(N)[nH]c(=O)c2N1)c1ccc(C(=O)N[C@@H](CCC(=O)[O-])C(=O)[O-])cc1; InChIKey ZHKQAQKGVKBJPP-YUZLPWPTSA-L; synonyms 10-methyl-5,6,7,8-tetrahydropteroylglutamic acid; MetaCyc CPD0-1255
DL-1,3-diaminopropan-2-ol (cpd26050): formula C3H12N2O, charge 2, mass 90.0; SMILES [NH3+]CC(O)C[NH3+]; InChIKey UYBWIEGTWASWSR-UHFFFAOYSA-P; MetaCyc CPD0-1258
DL-2-aminopropan-1-ol (cpd26051): formula C3H10NO, charge 1, mass 75.0; SMILES CC([NH3+])CO; InChIKey BKMMTJMQCTUHRP-UHFFFAOYSA-O; MetaCyc CPD0-1260
malic acid, 2-thio- (cpd26052): formula C4H4O4S, charge -2, mass 150.0; SMILES O=C([O-])CC(S)C(=O)[O-]; InChIKey NJRXVEJTAYWCQJ-UHFFFAOYSA-L; synonyms 2-mercaptobutanedioate; 2-mercaptosuccinate; 2-mercaptosuccinic acid; 2-sulfanylbutanedioate; 2-thiomalic acid; mercaptosuccinate; mercaptosuccinic acid; thiomalic acid; MetaCyc CPD0-1262; reaction: O2 + malic acid, 2-thio- => H+ + sulfinosuccinate (rxn48387)
4,5-dihydroxyisophthalate (cpd26053): formula C8H4O6, charge -2, mass 198.0; SMILES O=C([O-])c1cc(O)c(O)c(C(=O)[O-])c1; InChIKey FBOCZYIJDQZQFE-UHFFFAOYSA-L; synonyms 4,5-dihydroxyisophthalic acid; MetaCyc CPD0-1263
isophthalate (cpd26054): formula C8H4O4, charge -2, mass 166.0; SMILES O=C([O-])c1cccc(C(=O)[O-])c1; InChIKey QQVIHTHCMHWDBS-UHFFFAOYSA-L; synonyms 1,3-benzenedicarboxylate; benzene-1,3-dicarboxylate; isophthalic acid; m-benzene-1,3-dicarboxylic acid; MetaCyc CPD0-1267; ChEBI 30803; reaction: ATP + CoA + isophthalate <=> PPi + AMP + isophthalyl-CoA (rxn55098)
1,3-benzenedicarboxylic acid, 4-bromo (cpd26055): formula C8H9BrO4, charge 0, mass 249.0; SMILES OC(O)c1ccc(Br)c(C(O)O)c1; InChIKey ZFQIFTVNBILHJT-UHFFFAOYSA-N; synonyms (4-bromo-1,3-phenylene)dimethanediol; 4-bromoisophthalate; 4-bromoisophthalic acid; [4-bromo-3-(dihydroxymethyl)phenyl]methanediol; MetaCyc CPD0-1269
chelidamate (cpd26056): formula C7H2NO5, charge -3, mass 183.0; SMILES O=C([O-])c1cc(=O)cc(C(=O)[O-])[n-]1; InChIKey TZNYIXANSXYEBC-UHFFFAOYSA-K; synonyms chelidamic acid; MetaCyc CPD0-1271